MNXR144070: kaempferol 7-glucosyltransferase

Reaction: UDP (MNXM1102128) + H(+) (MNXM1) + kaempferol 7-O-beta-D-glucoside (MNXM732035) = UDP-alpha-D-glucose (MNXM1364019) + kaempferol (MNXM1672)
Mass and charge balanced.
Compounds:
- UDP (MNXM1102128; chebi:58223), C9H11N2O12P2, charge -3, SMILES O=C1C=CN([C@@H]2O[C@H](COP(=O)([O-])OP(=O)([O-])[O-])[C@@H](O)[C@H]2O)C(=O)N1
- H(+) (MNXM1; mnx:PROTON), H, charge 1, SMILES [H+]
- kaempferol 7-O-beta-D-glucoside (MNXM732035; chebi:169944), C21H19O11, charge -1, SMILES O=C1C(O)=C(C2=CC=C(O)C=C2)OC2=C1C([O-])=CC(O[C@@H]1O[C@H](CO)[C@@H](O)[C@H](O)[C@H]1O)=C2
- UDP-alpha-D-glucose (MNXM1364019; chebi:58885), C15H22N2O17P2, charge -2, SMILES O=C1C=CN([C@@H]2O[C@H](COP(=O)([O-])OP(=O)([O-])O[C@H]3O[C@H](CO)[C@@H](O)[C@H](O)[C@H]3O)[C@@H](O)[C@H]2O)C(=O)N1
- kaempferol (MNXM1672; chebi:58573), C15H9O6, charge -1, SMILES O=C1C([O-])=C(C2=CC=C(O)C=C2)OC2=C1C(O)=CC(O)=C2
EC numbers: 2.4.1.237 (flavonol 7-O-beta-glucosyltransferase)

The same reaction in each source database:
- MetaCyc RXN-8263 (kaempferol 7-glucosyltransferase): UDP-alpha-D-glucose + kaempferol => H+ + kaempferol 7-O-glucoside + UDP
- ModelSEED rxn24727 (RXN-8263.c): H+ + Kaempferol + UDP-GLUCOSE = UDP + kaempferol 7-O-glucoside
- ModelSEED rxn30949 (RXN-8263.c.metaexp.CPD-12575; kaempferol 7-glucosyltransferase): UDP-glucose + H+ + Kaempferol = UDP + kaempferol 7-O-glucoside
- ModelSEED rxn38452 (RXN-8263.e): H+ + Kaempferol + UDP-GLUCOSE = UDP + kaempferol 7-O-glucoside
- ModelSEED rxn38453 (RXN-8263.e.maizeexp.CPD-12575; kaempferol 7-glucosyltransferase): UDP-glucose + H+ + Kaempferol = UDP + kaempferol 7-O-glucoside
